One subsystem of Imam2013 - Metabolic network in Rhodobacter sphaeroides (iRsp1140) (BioModels MODEL1304240000), a genome-scale metabolic model of Cereibacter sphaeroides: 23 reactions and 76 genes.

reaction | equation | compartment | EC | gene rule | PMID
alanyl-tRNA synthetase | ATP + L-Alanine + tRNA(Ala) -> AMP + Diphosphate + L-Alanyl-tRNA | cytosol | - | RSP_0451 and (RSP_4325 or RSP_4330 or RSP_4339 or RSP_4349 or RSP_4354) | -
aspartyl-tRNA synthetase | tRNA(Asp) + L-Aspartate + ATP -> L-Aspartyl-tRNA(Asp) + Diphosphate + AMP | cytosol | - | RSP_0815 and (RSP_4316 or RSP_4317) | -
glycyl-tRNA synthetase | ATP + Glycine + tRNA(Gly) -> AMP + Diphosphate + Glycyl-tRNA(Gly) | cytosol | - | RSP_1856 and RSP_1858 and (RSP_4296 or RSP_4305 or RSP_4344) | -
threonyl-tRNA synthetase | ATP + L-Threonine + tRNA(Thr) -> AMP + Diphosphate + L-Threonyl-tRNA(Thr) | cytosol | - | RSP_0385 and (RSP_4318 or RSP_4335) | -
seryl-tRNA synthetase | ATP + L-Serine + tRNA(Ser) -> AMP + Diphosphate + L-Seryl-tRNA(Ser) | cytosol | - | RSP_1795 and (RSP_4302 or RSP_4306 or RSP_4308 or RSP_4318) | -
cysteinyl-tRNA synthetase | ATP + L-Cysteine + tRNA(Cys) -> AMP + Diphosphate + L-Cysteinyl-tRNA(Cys) | cytosol | - | RSP_2722 and RSP_4322 | -
methionyl-tRNA synthetase | ATP + L-Methionine + tRNA(Met) -> AMP + Diphosphate + L-Methionyl-tRNA | cytosol | - | RSP_0425 and (RSP_4303 or RSP_4307 or RSP_4315 or RSP_4351 or RSP_4356) | -
methionyl-tRNA formyltransferase | L-Methionyl-tRNA + 10-Formyltetrahydrofolate -> Tetrahydrofolate + N-Formylmethionyl-tRNA + H | cytosol | - | RSP_0875 | -
valyl-tRNA synthetase | ATP + L-Valine + tRNA(Val) -> AMP + Diphosphate + L-Valyl-tRNA(Val) | cytosol | - | RSP_1989 and (RSP_4309 or RSP_4328 or RSP_4337) | -
leucyl-tRNA synthetase | ATP + L-Leucine + tRNA(Leu) -> AMP + Diphosphate + L-Leucyl-tRNA | cytosol | - | RSP_0840 and (RSP_4301 or RSP_4321 or RSP_4332 or RSP_4338) | -
isoleucyl-tRNA synthetase | ATP + L-Isoleucine + tRNA(Ile) -> AMP + Diphosphate + L-Isoleucyl-tRNA(Ile) | cytosol | - | RSP_0568 and (RSP_4324 or RSP_4348 or RSP_4353) | -
lysyl-tRNA synthetase | ATP + L-Lysine + tRNA(Lys) -> AMP + Diphosphate + L-Lysyl-tRNA | cytosol | - | (RSP_0584 or RSP_0478) and RSP_4329 | -
arginyl-tRNA synthetase | ATP + L-Arginine + tRNA(Arg) -> AMP + Diphosphate + L-Arginyl-tRNA(Arg) | cytosol | - | RSP_2943 and (RSP_4297 or RSP_4320 or RSP_4334) | -
prolyl-tRNA synthetase | ATP + L-Proline + tRNA(Pro) -> AMP + Diphosphate + L-Prolyl-tRNA(Pro) | cytosol | - | RSP_0778 and (RSP_4311 or RSP_4313 or RSP_4331) | -
histidyl-tRNA synthetase | ATP + L-Histidine + tRNA(His) -> AMP + Diphosphate + L-Histidyl-tRNA(His) | cytosol | - | (RSP_3550 or RSP_3551) and RSP_4336 | -
phenylalanyl-tRNA synthetase | ATP + L-Phenylalanine + tRNA(Phe) -> AMP + Diphosphate + L-Phenylalanyl-tRNA(Phe) | cytosol | - | RSP_1763 and RSP_1761 and RSP_4333) | -
tyrosyl-tRNA synthetase | ATP + L-Tyrosine + tRNA(Tyr) -> AMP + Diphosphate + L-Tyrosyl-tRNA(Tyr) | cytosol | - | RSP_4041 | -
tryptophanyl-tRNA synthetase | ATP + L-Tryptophan + tRNA(Trp) -> AMP + Diphosphate + L-Tryptophanyl-tRNA(Trp) | cytosol | - | RSP_1808 and RSP_4298 | -
L-Aspartate:tRNAAsp ligase (AMP-forming) | ATP + L-Aspartate + tRNA(Asn) -> AMP + Diphosphate + L-Aspartyl-tRNA(Asn) | cytosol | - | RSP_4299 and ? | -
aspartyl/glutamyl-tRNA amidotransferase | L-Aspartyl-tRNA(Asn) + L-Glutamine + ATP + H2O -> L-Asparaginyl-tRNA(Asn) + L-Glutamate + Orthophosphate + ADP | cytosol | - | (RSP_2270 and RSP_1986 and RSP_6043) or (RSP_1493 and RSP_1986 and RSP_6043) or (RSP_3369 and RSP_1986 and RSP_6043) | -
glutamyl-tRNA synthetase | tRNA(Glu) + L-Glutamate + ATP -> L-Glutamyl-tRNA(Glu) + Diphosphate + AMP | cytosol | - | (RSP_0797 or RSP_1995) and (RSP_4312 or RSP_4345) | -
RXN1408 | ATP + L-Glutamate + tRNA(Gln) -> AMP + Diphosphate + L-Glutamyl-tRNA(Gln) | cytosol | - | (RSP_4327 or RSP_4346) and ? | -
aspartyl/glutamyl-tRNA amidotransferase | L-Glutamyl-tRNA(Gln) + L-Glutamine + ATP + H2O -> Glutaminyl-tRNA + L-Glutamate + Orthophosphate + ADP | cytosol | - | (RSP_2270 and RSP_1986 and RSP_6043) or (RSP_1493 and RSP_1986 and RSP_6043) or (RSP_3369 and RSP_1986 and RSP_6043) | -

Genes: RSP_0797, RSP_1995, RSP_4312, RSP_4345, RSP_2270, RSP_1986, RSP_6043, RSP_1493, RSP_3369, RSP_0451, RSP_4325, RSP_4330, RSP_4339, RSP_4349, RSP_4354, RSP_0815, RSP_4316, RSP_4317, RSP_1856, RSP_1858, RSP_4296, RSP_4305, RSP_4344, RSP_0385, RSP_4318, RSP_4335, RSP_1795, RSP_4302, RSP_4306, RSP_4308, RSP_2722, RSP_4322, RSP_0425, RSP_4303, RSP_4307, RSP_4315, RSP_4351, RSP_4356, RSP_0875, RSP_1989, RSP_4309, RSP_4328, RSP_4337, RSP_0840, RSP_4301, RSP_4321, RSP_4332, RSP_4338, RSP_0568, RSP_4324, RSP_4348, RSP_4353, RSP_0584, RSP_0478, RSP_4329, RSP_2943, RSP_4297, RSP_4320, RSP_4334, RSP_0778, RSP_4311, RSP_4313, RSP_4331, RSP_3550, RSP_3551, RSP_4336, RSP_1763, RSP_1761, RSP_4333, RSP_4041, RSP_1808, RSP_4298, RSP_4299, ?, RSP_4327, RSP_4346

Subsystem: Aminoacyl-tRNA biosynthesis